iAM_Pc455: Heme Biosynthesis
Organism: Plasmodium cynomolgi strain B
3 reactions and 1 gene.
The model file names no subsystems; reactions are grouped by the subsystem or pathway that their identifiers have in BiGG, VMH, KEGG or MetaCyc, so a group may be only a fragment of its pathway.

- Fe2+ + Protoporphyrin => 2 H+ + Protoheme in the mitochondria. Ferrochelatase  mitochondrial (EC 4.99.1.1), encoded by PCYB_111570.
- Protoporphyrinogen IX [cytosol] <=> Protoporphyrinogen IX [mitochondria]. Protoporphyrinogen IX mitochondrial transport, no gene assigned.
- 5-Amino-4-oxopentanoate [cytosol] <=> 5-Amino-4-oxopentanoate [mitochondria]. 5 Aminolevulinate mitochondrial transport, no gene assigned.